signal transduction protein PmrD
KEGG ortholog K19238
Symbol: pmrD

## Pathways
- Cationic antimicrobial peptide (CAMP) resistance (map01503)

## Genes in model organisms
- Escherichia coli K-12 MG1655: pmrD

## References
- Kox LF et al. A small protein that mediates the activation of a two-component system by another two-component system. EMBO J 19:1861-72 (2000) PMID:10775270
